# 5-formyltetrahydrofolate cyclo-ligase (gene MTHFS, UniProt P49914, HMDBP01408, locus 15q25.1); also called 5,10-methenyl-tetrahydrofolate synthetase, MTHFS, Methenyl-THF synthetase

Organism: Homo sapiens
EC: 6.3.3.2
Location: Cytoplasm
General function: Involved in ATP binding
Specific function: Contributes to tetrahydrofolate metabolism. Helps regulate carbon flow through the folate-dependent one-carbon metabolic network that supplies carbon for the biosynthesis of purines, thymidine and amino acids.
Domains: 5-FTHF_cyc-lig (PF01812)

## Reactions
reaction R02301 (experimental data)

## Associated metabolites
Folinic acid; 5,10-Methenyltetrahydrofolic acid; Magnesium; Adenosine triphosphate; ADP; Phosphate; Folic acid; Hydrogen Ion

## Pathways
Folate malabsorption, hereditary (SMP00724); Methotrexate Action Pathway (SMP00432); Methylenetetrahydrofolate Reductase Deficiency (MTHFRD) (SMP00543); One carbon pool by folate (map00670); One carbon pool by folate (map00670)

## Gene Ontology
Biological process: folic acid-containing compound biosynthetic process; formate metabolic process; tetrahydrofolate metabolic process
Cellular component: cytosol; plasma membrane; Golgi apparatus
Function: cyclo-ligase activity; 5-formyltetrahydrofolate cyclo-ligase activity; ligase activity, forming carbon-nitrogen bonds; ligase activity; atp binding; adenyl ribonucleotide binding; adenyl nucleotide binding; purine nucleoside binding; nucleoside binding; catalytic activity; binding
Molecular function: ATP binding; folic acid binding; 5-formyltetrahydrofolate cyclo-ligase activity
Process: metabolic process; cellular metabolic process; cellular aromatic compound metabolic process; folic acid and derivative metabolic process; folic acid and derivative biosynthetic process

## References
PMID 15489334, PMID 19413330, PMID 8522195, PMID 3801490, PMID 19738041